# STUB1
Organism: Homo sapiens
Identifier: Q9UNE7
Protein name: E3 ubiquitin-protein ligase CHIP

Regulation collected from pathway and interaction resources:
BAG1 (BAG family molecular chaperone regulator 1) activates STUB1 [HINT, HPRD, Lit-BM-17, SIGNOR, SPIKE; PMID 11676916, 20675402, 26330542, 15538384, 16207813, 25036637, 16189514]
BAG2 (BAG family molecular chaperone regulator 2) activates STUB1 [HINT, IntAct, Lit-BM-17, SPIKE; PMID 16169850, 33961781, 25036637, 16207813]
ERBB2 (Receptor tyrosine-protein kinase erbB-2) acts on STUB1 [HINT, HPRD, PhosphoPoint; PMID 12239347, 12574167, 17239458, 17875712]
ATM (Serine-protein kinase ATM) acts on STUB1 [SPIKE; PMID 17525332]
BMPR1B (Bone morphogenetic protein receptor type-1B) acts on STUB1 [HPRD, PhosphoPoint; PMID 15761153]
FBXO2 (F-box only protein 2) activates STUB1 [SIGNOR; PMID 16682404]
MAP3K14 (Mitogen-activated protein kinase kinase kinase 14) acts on STUB1 [PhosphoPoint, SPIKE; PMID 14743216]
MAP3K3 (Mitogen-activated protein kinase kinase kinase 3) acts on STUB1 [PhosphoPoint, SPIKE; PMID 14743216]
PRKACA (cAMP-dependent protein kinase catalytic subunit alpha) activates STUB1 [HINT, PhosphoNetworks, Wang; PMID 31189917]
TGFBR1 (TGF-beta receptor type-1) acts on STUB1 [HPRD, PhosphoPoint; PMID 15761153]
Signalling regulators without a cited paper, each activates STUB1: CAMK2A, CDK6, MAP4K5, MAPK10, MAPK8, PTK2B, RPS6KA1, TBK1 [PhosphoNetworks, Wang]; DYRK4, MAP4K2, PRKCZ [Wang]
Binding partners, no direction known: BAG3 [HINT, IntAct, Lit-BM-17; PMID 26496610, 25036637]; DNAAF4 [BioGRID, HPRD; PMID 19423554, 15189447]; DNAJB1 [HPRD, Lit-BM-17, SPIKE; PMID 10330192, 16189514]; EGFR [HINT, IntAct, Lit-BM-17; PMID 20029029, 24658140, 25402006, 33775711, 31980649, 24722501]; FOXP3 [BioGRID, IntAct; PMID 33209884, 23973223]; HSF1 [HINT, HPRD; PMID 16293251, 23344957]; HSP90AA1 [BioGRID, HINT, HPRD, IntAct, Lit-BM-17, SPIKE; PMID 17324930, 23256568, 11146632, 11557750, 15001357, 15189447, 16275660, 16293251, 16307917, 18818696, 19913553, 20146531, 20618441, 20704274, 21360678, 21454478, 23344957, 26330542, 30911017, 35148989, 36279628, 12574167, 15538384, 16207813, 17317785, 18784277, 19196961, 19875381, 20661446, 21325980, 22824801, 23904609, 15215316, 16189514]; HSP90AB1 [HINT, IntAct, Lit-BM-17; PMID 16293251, 20618441, 32401531, 36279628, 25036637]; HSPA1A [HPRD, IntAct, Lit-BM-17, SPIKE, Wang; PMID 10330192, 15189447, 16275660, 20618441, 25036637, 16713569]; HSPA1B [HINT, HPRD, IntAct, Lit-BM-17, Wang; PMID 10330192, 12150907, 16275660, 20618441, 26010904, 32401531, 33961781, 25036637]; HSPA4 [BioGRID, HINT, HPRD, Lit-BM-17; PMID 23412384, 10330192, 16169850, 16275660, 16554822, 17545168, 19648119, 19913553, 20146531, 20704274, 21358815, 21454478, 21518764, 23344957, 26010904, 27708256, 29317501, 30911017, 31320752, 35061295, 16293251, 12574167, 14532117, 15538384, 17317785, 18436529, 18784277, 19196961, 19892702, 19940151, 20349136, 20661446, 21325980, 21549100, 21775628, 22824801, 23271055, 23410750, 23764847]; HSPB1 [HINT, IntAct, Lit-BM-17; PMID 25277244, 32814053]; KHDRBS1 [HPRD, SPIKE; PMID 16169070]; MAPT [BioGRID, HINT, HPRD, SPIKE; PMID 17304350, 23237806, 15447663, 16275660, 18292230, 20466727, 23696636, 31320752, 32022419, 32401531, 35107860, 35148989, 37086756, 37645969]; MLF2 [HINT, IntAct; PMID 33961781, 25036637]; MPP1 [HPRD, SPIKE; PMID 16169070]; OLFM3 [HuRI, IntAct; PMID 25416956, 31515488]; RAF1 [HINT, Lit-BM-17; PMID 15215316, 15936278, 19011619, 22350907, 37045861, 25036637]; SIRT6 [HINT, Lit-BM-17; PMID 24043303, 25036637]; SNCA [HINT, Wang; PMID 21358815, 32430178]; STUB1 [BioGRID, HINT; PMID 28496195, 11743028, 12574167, 16714300, 17426036, 18485199, 18988734, 20146531, 21358815, 21518764, 22842904, 23560854, 23695783, 23990462, 25258038, 25684577, 26010904, 26330542, 28134249, 28396517, 28757353, 28852129, 29091030, 29317501, 31320752, 31596601, 32723828, 34057440, 35398354, 35853179, 36027913, 36481767, 37645969, 37914719]; TP53 [BioGRID, HINT; PMID 22254155, 29953728, 15001357, 15911628, 17666403, 20618441, 23134341, 25543083, 26330542, 30911017, 34591612]; TRAF2 [BioGRID, SPIKE; PMID 21793045, 14743216]; UBE2D1 [BioGRID, HINT, HPRD, SPIKE; PMID 34565360, 11557750, 12574167, 15198682, 15215316, 15466472, 16307917, 16554822, 16740632, 16809764, 16831871, 17426036, 17545168, 17873020, 18042044, 18485199, 18988734, 19056735, 19103148, 19240029, 19648119, 20146531, 20675402, 20729196, 21157430, 21209460, 21358815, 21454478, 21518764, 21898230, 21911421, 22101235, 22842904, 23109339, 23344957, 25451919, 26010904, 26330542, 27903893, 28362432, 28757353, 29091030, 29898993, 32591478, 34057440, 35061295, 36027913, 16169850, 16189514]; UBE2D3 [BioGRID, HINT; PMID 22551455, 11743028, 19153604, 19713937, 19913553, 20618441, 20675402, 20704274, 20943656, 21518764, 21625540, 23625928, 23695783, 23696636, 23865999, 24043303, 25258038, 26280536, 27390342, 28059128, 28396517, 28757353, 32401531, 32483383, 33775711, 34057440, 35148989, 35398354, 36027913, 36755387]; UBE2L3 [BioGRID, HINT; PMID 36400309, 16714300, 30097011]; UBE2N [HINT, InnateDB, IntAct; PMID 16307917, 17426036, 20146531, 21518764, 23695783, 25225294, 25260751, 26010904, 28757353, 32022419, 35107860, 36027913, 24145445]; UBE2Q1 [HPRD, Lit-BM-17, SPIKE; PMID 16275660]

Intercellular roles and location: adhesion, cell adhesion, intracellular, plasma membrane
NetPath pathways: Androgen receptor (AR)